Pathway: butanoate metabolism
Organism: Clostridium pasteurianum

Class: Lipid metabolism

Member: Butyrate kinase, gene buk, UniProt P81337, EC 2.7.2.7
  butanoate + ATP = butanoyl phosphate + ADP [RHEA:13585]
  Location: Cytoplasm
  Function: Catalyzes the conversion of butyryl-CoA through butyryl phosphate to butyrate.
Member: Short-chain-enoyl-CoA hydratase, gene crt, UniProt P81357, EC 4.2.1.150
  a short-chain (3S)-3-hydroxyacyl-CoA = a short-chain (2E)-enoyl-CoA + H2O [RHEA:52664]
Member: 3-hydroxybutyryl-CoA dehydrogenase, gene hbd, UniProt P81343, EC 1.1.1.157
  (3S)-3-hydroxybutanoyl-CoA + NADP(+) = acetoacetyl-CoA + NADPH + H(+) [RHEA:16197]
